Automatic matches of the figure's words to Homo sapiens gene names (unchecked): TNF, IL18, KDR, VEGFD, HIF1A, TNFSF11, VEGFA, ADAMTS5, IL6, PGF, VEGFC, VEGFB

Caption: Hypothesized mechanism of procyanidin-mediated mitigation of OA pathogenesis. Procyanidins suppress expression of VEGF-mediated signaling by suppressing expression of VEGF and phosphorylation of VEGFR-2, and/or indirectly by reducing expression of HIF-1α. Suppression of VEGF-mediated signaling downregulates expression of VEGF and its signaling pathway associated mediators, including pro-inflammatory cytokines IL-1β, IL-6, and TNF-α, and proteolytic enzymes MMP-1, -3, -13, and ADAMTS5, which cleave components of the cartilage extracellular matrix. Procyanidins also suppress VEGF-induced RANKL, preventing increased bone resorption and abnormal bone formation.
Paper: Procyanidins Mitigate Osteoarthritis Pathogenesis by, at Least in Part, Suppressing Vascular Endothelial Growth Factor Signaling. Angela Wang, et al. Int J Mol Sci. 2016 Dec;17(12):2065. PMC5187865, F7
Pathway figure: Hypothesized mechanism of procyanidin-mediated mitigation of OA pathogenesis
